MNXR124347: fatty acid intracellular transport

Reaction: Hexacosanoyl-CoA [side 1] = Hexacosanoyl-CoA [side 2]
Mass and charge balanced. Transport between compartments.
Compounds:
- Hexacosanoyl-CoA (MNXM727223; seedM:cpd15241)

The same reaction in each source database:
- ModelSEED rxn13312 (fatty acid intracellular transport; HEXCCOAtx): Hexacosanoyl-CoA [inside] = Hexacosanoyl-CoA [outside]
